Organism: Bacillus subtilis 168
Source: SubtiWiki functional category

Genes and their functions:
- scr (BSU_misc_RNA_2): presecretory protein translocation

Category: Small cytoplasmatic RNA

Parent categories: Groups of genes > NcRNA
